mycinamicin VII 6-deoxyallosyltransferase
KEGG ortholog K24531
Symbol: mycD
EC: 2.4.1.-

Reactions catalysed:
  dTDP-6-deoxy-D-allose + Mycinamicin VII <=> Mycinamicin VI + dTDP (R10874)

Pathways:
  Biosynthesis of 12-, 14- and 16-membered macrolides (map00522)
  Metabolic pathways (map01100)
  Biosynthesis of secondary metabolites (map01110)

Modules:
  Mycinamicin biosynthesis, malonyl-CoA + methylmalonyl-CoA => protomycinolide IV => mycinamicin II (M00934)

Functional classification:
  KEGG Orthology (KO) > Brite Hierarchies > Protein families: metabolism > Polyketide biosynthesis proteins
  Polyketide biosynthesis proteins > Polyketide tailoring proteins > Glycosyltransferase

Cross-references:
  COG: COG1819

References:
  Anzai Y et al. Production of rosamicin derivatives in Micromonospora rosaria by introduction of D-mycinose biosynthetic gene with PhiC31-derived integration vector pSET152. J Ind Microbiol Biotechnol 36:1013-21 (2009) doi:10.1007/s10295-009-0579-y
